An enzyme

Reaction
aclacinomycin N + O2 = aclacinomycin A + H2O2

Reactions in KEGG
Aclacinomycin N + Oxygen <=> Aclacinomycin A + Hydrogen peroxide (R09334)

Substrates
aclacinomycin N; O2

Products
aclacinomycin A; H2O2

Pathways
Biosynthesis of type II polyketide products (map01057)
Biosynthesis of secondary metabolites (map01110)

The enzyme described above: aclacinomycin-N oxidase
EC 1.1.3.45
Class: Oxidoreductases > Acting on the CH-OH group of donors > With oxygen as acceptor
Systematic name: aclacinomycin-N:oxygen oxidoreductase
Also called: AknOx (ambiguous); aclacinomycin oxidoreductase (ambiguous)

Comment
A flavoprotein (FAD). This bifunctional enzyme is a secreted flavin-dependent enzyme that is involved in the modification of the terminal sugar residues in the biosynthesis of aclacinomycins. The enzyme utilizes the same active site to catalyse the oxidation of the rhodinose moiety of aclacinomycin N to the cinerulose A moiety of aclacinomycin A and the oxidation of the latter to the L-aculose moiety of aclacinomycin Y (cf. EC 1.3.3.14, aclacinomycin A oxidase).

Orthologs
aclacinomycin-N/aclacinomycin-A oxidase (aknOx, K15949)

History
EC 1.1.3.45 created 2013

References
Alexeev I et al. Aclacinomycin oxidoreductase (AknOx) from the biosynthetic pathway of the antibiotic aclacinomycin is an unusual flavoenzyme with a dual active site. Proc Natl Acad Sci U S A 104:6170-5 (2007) PMID:17395717
Sultana A et al. Structure determination by multiwavelength anomalous diffraction of aclacinomycin oxidoreductase: indications of multidomain pseudomerohedral twinning. Acta Crystallogr D Biol Crystallogr 63:149-59 (2007) PMID:17242508
